# Transferred to 4.6.1.14
EC 3.1.4.47
Class: Hydrolases > Acting on ester bonds > Phosphoric-diester hydrolases

Comment
Transferred entry: variant-surface-glycoprotein phospholipase C. Now EC 4.6.1.14, glycosylphosphatidylinositol diacylglycerol-lyase

History
EC 3.1.4.47 created 1989, deleted 2002
